RHEA:57444: tubulinyl-Tyr carboxypeptidase

Enzyme classification: EC 3.4.17.17, tubulinyl-Tyr carboxypeptidase
Equation: C-terminal L-alpha-aminoacyl-L-glutamyl-L-glutamyl-L-tyrosyl-[tubulin] + H2O = C-terminal L-alpha-aminoacyl-L-glutamyl-L-glutamyl-[tubulin] + L-tyrosine
Left side:
- C-terminal L-alpha-aminoacyl-L-glutamyl-L-glutamyl-L-tyrosyl-[tubulin]: GENERIC:16434; reactive part C-terminal alpha-amino-acyl-L-glutamyl-L-glutamyl-L-tyrosinate residue (CHEBI:149554)
- H2O [water]: CHEBI:15377; formula H2O, charge 0; SMILES O
Right side:
- C-terminal L-alpha-aminoacyl-L-glutamyl-L-glutamyl-[tubulin]: GENERIC:16435; reactive part C-terminal alpha-amino-acyl-L-glutamyl-L-glutamate residue (CHEBI:149555)
- L-tyrosine [L-tyrosine zwitterion]: CHEBI:58315; formula C9H11NO3, charge 0; SMILES [NH3+][C@@H](Cc1ccc(O)cc1)C(=O)[O-]
Reaction SMILES (left to right): *N[C@@H](*)C(=O)N[C@@H](CCC(=O)[O-])C(=O)N[C@@H](CCC(=O)[O-])C(=O)N[C@@H](CC1=CC=C(O)C=C1)C(=O)[O-].[H]O[H]>>*N[C@@H](*)C(=O)N[C@@H](CCC(=O)[O-])C(=O)N[C@@H](CCC(=O)[O-])C(=O)[O-].[NH3+][C@@H](CC1=CC=C(O)C=C1)C(=O)[O-]
Status: approved, chemically balanced.
Gene Ontology function: GO:0106423 tubulin-tyrosine carboxypeptidase activity
Cross-references: MetaCyc 3.4.17.17-RXN

Enzymes curated in Swiss-Prot (7 proteins, 3 organisms):
- Homo sapiens (Human): MATCAP1, Microtubule-associated tyrosine carboxypeptidase 1 (Q68EN5; physiological direction left-to-right; experimental; PMID:35482892); VASH1, Tubulinyl-Tyr carboxypeptidase 1 (Q7L8A9; experimental; PMID:29146869, PMID:31171830, PMID:31235910); VASH2, Tubulinyl-Tyr carboxypeptidase 2 (Q86V25; experimental; PMID:29146869, PMID:31235911)
- Mus musculus (Mouse): Matcap1, Microtubule-associated tyrosine carboxypeptidase 1 (Q810A5; physiological direction left-to-right; by similarity); Vash1, Tubulinyl-Tyr carboxypeptidase 1 (Q8C1W1; experimental; PMID:29146868); Vash2, Tubulinyl-Tyr carboxypeptidase 2 (Q8C5G2; experimental; PMID:29146868, PMID:31324789)
- Rattus norvegicus (Rat): Matcap1, Microtubule-associated tyrosine carboxypeptidase 1 (Q4V7A9; physiological direction left-to-right; by similarity)

Literature: PMID:29146869, PMID:29146868
